RHEA:30123: oleoyl-[acyl-carrier-protein] hydrolase

Enzyme classification: EC 3.1.2.14, oleoyl-[acyl-carrier-protein] hydrolase
Equation: tetradecanoyl-[ACP] + H2O = tetradecanoate + holo-[ACP] + H(+)
Left side:
- tetradecanoyl-[ACP]: GENERIC:9648; reactive part O-(S-tetradecanoylpantetheine-4'-phosphoryl)-L-serine residue (CHEBI:78477)
- H2O [water]: CHEBI:15377; formula H2O, charge 0; SMILES O
Right side:
- tetradecanoate: CHEBI:30807; formula C14H27O2, charge -1; SMILES CCCCCCCCCCCCCC(=O)[O-]
- holo-[ACP]: GENERIC:9685; reactive part O-(pantetheine-4'-phosphoryl)-L-serine residue (CHEBI:64479)
- H(+) [hydron]: CHEBI:15378; formula H, charge 1; SMILES [H+]
Reaction SMILES (left to right): *N[C@@H](COP(=O)([O-])OCC(C)(C)[C@@H](O)C(=O)NCCC(=O)NCCSC(=O)CCCCCCCCCCCCC)C(*)=O.[H]O[H]>>CCCCCCCCCCCCCC(=O)[O-].*N[C@@H](COP(=O)([O-])OCC(C)(C)[C@@H](O)C(=O)NCCC(=O)NCCS)C(*)=O.[H+]
Status: approved, chemically balanced.
Gene Ontology function: GO:0016297 fatty acyl-[ACP] hydrolase activity
Cross-references: MetaCyc RXN-10727; KEGG R08159
Specific form of: a fatty acyl-[ACP] + H2O = a fatty acid + holo-[ACP] + H(+) (RHEA:44596)

Enzymes curated in Swiss-Prot (7 proteins, 6 organisms):
- Cuphea viscosissima (Blue waxweed): FATB2, Acyl-[acyl-carrier-protein] hydrolase FATB2, chloroplastic (G3ESV0; physiological direction left-to-right; experimental; PMID:21831316, PMID:29491418, PMID:30409825); FATB3, Acyl-[acyl-carrier-protein] hydrolase FATB3, chloroplastic (G3ESV1; physiological direction left-to-right; experimental; PMID:21831316)
- Homo sapiens (Human): FASN, Fatty acid synthase (P49327; physiological direction left-to-right; experimental; PMID:8962082, PMID:9356448, PMID:7567999)
- Bos taurus (Bovine): FASN, Fatty acid synthase (Q71SP7; physiological direction left-to-right; curator inference; PMID:16772574)
- Gallus gallus (Chicken): FASN, Fatty acid synthase (P12276; physiological direction left-to-right; by similarity)
- Mus musculus (Mouse): Fasn, Fatty acid synthase (P19096; physiological direction left-to-right; by similarity)
- Rattus norvegicus (Rat): Fasn, Fatty acid synthase (P12785; physiological direction left-to-right; by similarity)

Literature: PMID:16107329
